Arginine and Proline Metabolism in Sinorhizobium meliloti 1021
Subsystem of OptFlux repository model iHZ565, a genome-scale metabolic model of Sinorhizobium meliloti 1021. It holds 27 reactions and 43 genes.

1. arginine decarboxylase, EC 4.1.1.19
   L-Arginine + H+ -> Agmatine + CO2  (cytosol)
   Genes: (SMa0680) or (SMa0682)

2. agmatinase, EC 3.5.3.11
   Agmatine + H2O -> Putrescine + Urea  (cytosol)
   Genes: (SMc01802) or (SMc01967)

3. putrescine oxidase, EC 1.4.3.10
   Putrescine + O2 + H2O -> 4-Aminobutanal + Ammonia + Hydrogen peroxide  (cytosol)
   Genes: SMc02377

4. Aminobutyraldehyde dehydrogenase, EC 1.2.1.3
   4-Aminobutanal + H2O + Nicotinamide adenine dinucleotide -> 4-Aminobutanoate + 2 H+ + Nicotinamide adenine dinucleotide - reduced  (cytosol)
   Genes: (SMc04385) or (SMc02689) or (SMc01971) or (SMa2213) or (SMa1844) or (SMa0796) or (SM_b21301) or (SM_b20891) or (SMc01656)

5. urease, EC 3.5.1.5
   2 H+ + H2O + Urea -> CO2 + 2 Ammonium  (cytosol)
   Genes: (SMc01837) and (SMc01939) and (SMc01941)

6. Carbamate kinase, EC 2.7.2.2
   ATP + CO2 + Ammonium <-> ADP + Carbamoyl phosphate + 2 H+  (cytosol)
   Genes: SMa0697

7. ornithine carbamoyltransferase, irreversible, EC 2.1.3.3
   Carbamoyl phosphate + Ornithine -> L-Citrulline + H+ + Phosphate  (cytosol)
   Genes: SMa0695

8. arginine deiminase, EC 3.5.3.6
   L-Arginine + H2O <-> L-Citrulline + Ammonium  (cytosol)
   Genes: (SMa0693) or (SMa1670)

9. acetylornithine transaminase, EC 2.6.1.11
   N2-Acetyl-L-ornithine + 2-Oxoglutarate <-> N-Acetyl-L-glutamate 5-semialdehyde + L-Glutamate  (cytosol)
   Genes: SMc02138

10. N-acetyl-g-glutamyl-phosphate reductase, EC 1.2.1.38
   N-Acetyl-L-glutamate 5-semialdehyde + Nicotinamide adenine dinucleotide phosphate + Phosphate <-> N-Acetyl-L-glutamyl 5-phosphate + H+ + Nicotinamide adenine dinucleotide phosphate - reduced  (cytosol)
   Genes: SMc01801

11. ornithine transacetylase, EC 2.3.1.35
   N2-Acetyl-L-ornithine + L-Glutamate <-> N-Acetyl-L-glutamate + Ornithine  (cytosol)
   Genes: SMc02450

12. acetylglutamate kinase, EC 2.7.2.8
   N-Acetyl-L-glutamate + ATP -> N-Acetyl-L-glutamyl 5-phosphate + ADP  (cytosol)
   Genes: SMc01726

13. Ornithine Decarboxylase, EC 4.1.1.17
   H+ + Ornithine -> CO2 + Putrescine  (cytosol)
   Genes: (SMc02983) or (SMa0680) or (SMa0682)

14. ornithine transaminase reversible, EC 2.6.1.13
   2-Oxoglutarate + Ornithine <-> L-Glutamate + L-Glutamate 5-semialdehyde  (cytosol)

15. glutamate 5-kinase, EC 2.7.2.11
   ATP + L-Glutamate -> ADP + L-Glutamate 5-phosphate  (cytosol)
   Genes: (SMc03252) or (SMc03776)

16. glutamate-5-semialdehyde dehydrogenase, EC 1.2.1.41
   L-Glutamate 5-phosphate + H+ + Nicotinamide adenine dinucleotide phosphate - reduced -> L-Glutamate 5-semialdehyde + Nicotinamide adenine dinucleotide phosphate + Phosphate  (cytosol)
   Genes: SMc03777

17. L-glutamate 5-semialdehyde dehydratase, reversible
   L-Glutamate 5-semialdehyde <-> 1-Pyrroline-5-carboxylate + H+ + H2O  (cytosol)
   Genes: none (spontaneous)

18. 1-pyrroline-5-carboxylate dehydrogenase(ADD), EC 1.5.1.12
   1-Pyrroline-5-carboxylate + 2 H2O + Nicotinamide adenine dinucleotide -> L-Glutamate + H+ + Nicotinamide adenine dinucleotide - reduced  (cytosol)
   Genes: SMc02181

19. N-acetylglutamate synthase, EC 2.3.1.1
   Acetyl-CoA + L-Glutamate -> N-Acetyl-L-glutamate + Coenzyme A + H+  (cytosol)
   Genes: SMc02450

20. ornithine cyclodeaminase, EC 4.3.1.12
   Ornithine -> Ammonium + L-Proline  (cytosol)
   Genes: (SM_b20433) or (SM_b21494) or (SMa0486) or (SMa1871)

21. proline racemase, EC 5.1.1.4
   L-Proline -> D-Proline  (cytosol)
   Genes: SM_b20268

22. Prolyl-tRNA synthetase, EC 6.1.1.15
   ATP + L-Proline + tRNA(Pro) -> AMP + Diphosphate + L-Prolyl-tRNA(Pro)  (cytosol)
   Genes: SMc01934

23. proline oxidase (L-proline, NAD), EC 1.5.1.2
   Nicotinamide adenine dinucleotide + L-Proline -> 1-Pyrroline-5-carboxylate + 2 H+ + Nicotinamide adenine dinucleotide - reduced  (cytosol)
   Genes: (SM_b20003) or (SMc02677)

24. acetylornithine deacetylase, EC 3.5.1.16
   N2-Acetyl-L-ornithine + H2O -> Acetate + Ornithine  (cytosol)
   Genes: SMa1836

25. aminopeptidase (pro-gly), EC 3.4.11.2
   H2O + L-Prolinylglycine -> Glycine + L-Proline  (cytosol)
   Genes: SMc02370

26. Arginyl-tRNA synthetase, EC 6.1.1.19
   L-Arginine + ATP + tRNA(Arg) -> AMP + L-Arginyl-tRNA(Arg) + Diphosphate  (cytosol)
   Genes: SMc02073

27. arginase, EC 3.5.3.1
   L-Arginine + H2O -> Ornithine + Urea  (cytosol)
   Genes: (SMa1711) or (SMc03091)